Reaction: 2-dehydro-3-deoxy-D-fuconate glycolaldehyde
KEGG reaction R03081

[Equation]
2-Dehydro-3-deoxy-D-fuconate <=> Pyruvate + (R)-Lactaldehyde

[Compounds]
* Pyruvate (C00022, C3H4O3)
* (R)-Lactaldehyde (C00937, C3H6O2)
* 2-Dehydro-3-deoxy-D-fuconate (C06159, C6H10O5)

[Substrate-product pairs]
* Pyruvate / 2-Dehydro-3-deoxy-D-fuconate (RC00307)
* (R)-Lactaldehyde / 2-Dehydro-3-deoxy-D-fuconate (RC00435)

[Enzymes]
* 2-dehydro-3-deoxy-L-pentonate aldolase (EC 4.1.2.18)
